EC 3.4.21.92: Endopeptidase Clp (BRENDA) (part 2 of 5)
Reaction: Hydrolysis of proteins to small peptides in the presence of ATP and Mg2+. alpha-Casein is the usual test substrate. In the absence of ATP, only oligopeptides shorter than five residues are hydrolysed (such as succinyl-Leu-Tyr-/-NHMec; and Leu-Tyr-Leu-/-Tyr-Trp, in which cleavage of the -Tyr-/-Leu- and -Tyr-/-Trp bonds also occurs)

Substrates and products:
- ClpP affects the expression of luxR(mA), the transcriptional regulator of the massetolide biosynthesis genes massABC, thereby regulating biofilm formation and swarming motility of Pseudomonas fluorescens SS101. At the transcriptional level, ClpP-mediated regulation of massetolide biosynthesis operates independently of regulation by the GacA/GacS two-component system; Pseudomonas fluorescens, Pseudomonas fluorescens SS101 [de Bruijn 2009]
- ClpP subunit has peptidase activity against very short peptides, with fewer than five amino acid residues in the absence of ClpA and nucleotide; Escherichia coli, Escherichia coli CSH100 (ClpA) [Maurizi 1994]
- ClpR subunit is proteolytically inactive, thus ClpR subunit does not contribute to the proteolytic activity of the ClpP3/R core. Inclusion of ClpR is not rate-limiting for the ClpCP3/R protease. ClpC is not affected by auto-degradation as is ClpA. ClpS1 alters the substrate specificity of the ClpCP3/R protease; Synechococcus elongatus [Andersson 2009]
- after phosphorylation by the McsB arginine kinase, phosphoarginine-tagged proteins are targeted to the ClpCP protease. Binding of phophoarginine proteins to one of the 12 N-terminal domain binding pockets stimulates the ATPase activity of ClpC, leading to the translocation of the captured substrate into the ClpP protease cage and to protein degradation; Bacillus subtilis, Bacillus subtilis 168 [Trentini 2016]
- degradation of anchor proteins by the McsA-McsB-(ClpC or ClpE)-ClpP protease in an ATP-dependent process that involves the autophosphorylation of McsB. ClpC, ClpE and ClpP contribute to delocalization; Bacillus subtilis [Hahn 2009]
- mucosal immunization with ClpP antigen induces both systemic and mucosal antibodies, and in this way reduces lung colonization in an invasive pneumococcal pneumonia model and also protects mice against death in an intraperitoneal-sepsis model. Intraperitoneal immunization of BALB/c mice with recombinant ClpP protein. ClpP protein is immunogenic in healthy children and is expressed during disease based on the elevated antibody levels in infected individuals. In vitro functional anti-ClpP antibody can kill streptococcus pneumoniae by polymorphonuclear leukocytes in a complement-dependent assay; Streptococcus pneumoniae TIGR4 [Cao 2008]
- nasal immunizations with ClpP and CbpA are efficient for induction of systemic and mucosal antibodies; Streptococcus pneumoniae TIGR4 [Cao 2009]
- one ClpP recognition motif is the presence of Ala-Ala at the extreme C-terminus of substrates. Mutating the C-terminal residues of substrates flagellar regulator FlaF and IbpA to Asp-Asp eliminates recognition; Caulobacter vibrioides [Bhat 2013]
- phosphate release is the force-generating step of the ATPase cycle. Protease ClpXP translocates substrate polypeptides by highly coordinated conformational changes in up to four ATPase subunits. To unfold stable substrates like GFP, ClpXP must use this maximum successive firing capacity. The dwell duration between individual bursts of translocation is constant and governed by an internal clock, regardless of the number of translocating subunits; Escherichia coli [Sen 2013]
- protease ClpXP unfolds most domains by a single pathway, with kinetics that depend on the native fold and structural stability. Subsequent translocation or pausing occurs at rates that vary with the sequence of the unfolded substrate. During translocation, ClpXP does not exhibit a sequential pattern of step sizes, supporting a fundamentally stochastic reaction, but a mechanism of enzymatic memory results in short physical steps being more probable after short steps and longer physical steps being more likely after longer steps, allowing the enzyme to run at different speeds. Two ATP-hydrolysis events can drive more than two power strokes. Solution proteolysis is many times slower than predicted from single-molecule results; Escherichia coli [Cordova 2014]
- recombinant mature ClpP is not capable of hydrolyzing Gly-L-Arg-7-amido-4-methylcoumarin, GlyL-Phe-7-amido-4-methylcoumarin, and benzyloxycarbonyl-L-Gln-L-Arg-L-Arg-7-amido-4-methylcoumarin. Mature ClpP protein does not cleave N-succinyl-L-leucine-L-tyrosine-7-amido-4-methylcoumarin and N-succinyl-L-isoleucine-L-isoleucine-L-tryptophan-7-amido-4-methylcoumarin; Plasmodium falciparum [Lin 2009]
- role for the Clp protease in activating Mu-mediated DNA rearrangements; Escherichia coli [Shapito 1993]
- the ClpP N-terminus acts as a gate controlling substrate access to the active sites, binding of ClpA opens this gate, allowing substrate entry and formation of the acyl-enzyme intermediate, and closing of the N-terminal gate stimulates acyl-enzyme hydrolysis; Escherichia coli [Jennings 2008]
- the SsrA tag directs proteins to degradation by both ClpP1 and ClpP2. The terminal three residues of the ssrA-tag sequence are LAA. A LAA-tag is sufficient to direct proteins into the degradation pathway; Mycobacterium tuberculosis, Mycobacterium tuberculosis H37Rv [Personne 2013]
- when activated by ClpA subunit, ClpP can degrade longer polypeptides and proteins; Escherichia coli, Escherichia coli CSH100 (ClpA) [Maurizi 1994]
- Abz-KASPVSLGY(NO2)D + H2O -> ?; Escherichia coli [Lee 2010]
- alkaline phosphatase + H2O -> ?; Escherichia coli [Jana 2009]
- alpha-casein + H2O -> ? (is completely degraded by ClpC and ClpP3/R within 20 min); Synechococcus elongatus [Andersson 2009]
- Arc-ssrA + H2O -> peptides (Arc repressor with a C-terminal ssrA tag); Escherichia coli [Farrell 2007]
- Bacteriophage lambdaO-DNA replication protein + H2O -> Hydrolyzed bacteriophage lambdaO-DNA replication protein (degraded by ClpXP); Escherichia coli, Escherichia coli W3110 B178 [Maurizi 1994, Wojtkowiak 1993]
- Bacteriophage lambdaO-DNA replication protein + H2O degraded by ClpXP; products: Hydrolyzed bacteriophage lambdaO-DNA replication protein; Escherichia coli [Gottesman 1993]
- beta-casein + H2O -> ?; Pisum sativum, Bacillus subtilis, Bacillus subtilis 168 [Halperin 2001, Trentini 2016]
- beta-Galactosidase fusion proteins + H2O -> Hydrolyzed beta-galactosidase fusion protein; Escherichia coli [Maurizi 1994]
- casein + H2O -> ?; Bacillus subtilis, Escherichia coli [Alexopoulos 2012]
- casein + H2O -> small peptides derived from casein; Escherichia coli, Escherichia coli RGC125 (lon-) [Maurizi 1990a, Hwang 1988, Katayama-Fujimura 1987, Katayama 1988]
- casein + H2O -> small peptides derived from casein (alpha-casein); Escherichia coli [Maurizi 1994]
- casein-fluorescein isothiocyanate + H2O -> ?; Mus musculus [Guillon 2009]
- chlorophyll + H2O -> ?; Synechococcus elongatus [Barker-Astrom 2005]
- chlorophyllide a oxygenase + H2O -> ? (ClpC1 regulates the level of chlorophyllide a oxygenase, chloroplast ClpC1 regulates chlorophyll b biosynthesis); Arabidopsis thaliana [Nakagawara 2007]
- CM-titin-ssrA + H2O -> ?; Escherichia coli [Farrell 2007]
- COMK + H2O -> ? (ClpCP, MecA required); Bacillus subtilis [Frees 2007]
- copper transporter PAA2/HMA8 + H2O -> ?; Arabidopsis thaliana, Arabidopsis thaliana Col-0 [Tapken 2015]
- CtrA + H2O -> ?; Caulobacter vibrioides [Bhat 2013]
- elongation factor Ts + H2O -> ? (clpP6 mutant have impaired photosynthesis and chloroplast development); Arabidopsis thaliana [Sjoegren 2006]
- fEGFP-ssrA + H2O -> ? (i.e. N-terminal His-tagged superfolder enhanced green fluorescent protein with the ssrA tag sequence at the C-terminus); Escherichia coli [Shi 2018]
- FITC-casein + H2O -> ? (neither ClpC nor ClpP3/R alone degrade FITC-casein but they do when added together. No proteolytic activity when ClpP3 alone is combined with ClpC); Synechococcus elongatus [Andersson 2009]
- FR-GFP + H2O -> ? (ClpCP3/R with ClpS1 take over 20 min to completely degrade FR-GFP, whereas the ClpAP protease degrades all FR-GFP within 2 min); Synechococcus elongatus [Andersson 2009]
- GFP-K17 fusion protein + H2O -> ?; Bacillus subtilis [Prepiak 2007]
- GFP-ssrA + H2O -> ?; Escherichia coli [Lee 2010, Nager 2011]
- Glucagon + H2O -> Hydrolyzed glucagon (cleavage at multiple sites); Escherichia coli, Escherichia coli CSH100 (ClpA) [Maurizi 1994]
- Gly-L-Arg-7-amido-4-methylcoumarin + H2O -> Gly-L-Arg + 7-amino-4-methylcoumarin (substrate for the recombinant ClpP); Plasmodium falciparum [Lin 2009]
- green-fluorescent-protein-ssrA + H2O -> ?; Escherichia coli [Hinnerwisch 2005]
- Hsp90 + H2O -> ?; Arabidopsis thaliana [Sjoegren 2006]
- insulin chain B + H2O -> ?; Escherichia coli [Jennings 2008]
- LacZ + H2O -> ? (product: proteolytic subunit ClpP2 over-expression induces degradation of untagged LacZ); Mycobacterium tuberculosis, Mycobacterium tuberculosis H37Rv [Personne 2013]
- Lambda O Arc + H2O -> ? (Arc repressor with a N-terminal lambda O degradation tag); Escherichia coli [Farrell 2007]
- lambda O CM-titiin + H2O -> ?; Escherichia coli [Farrell 2007]
- Lambda O CM-titin + H2O -> ?; Escherichia coli [Farrell 2007]
- Leu-Tyr-Leu-Tyr-Trp + H2O -> Leu-Tyr-Leu + Tyr-Trp (cleavage occurs primarily at Leu3-Tyr4, but significant cleavage also at Tyr2-Leu3 and Leu4-Trp5 bond); Escherichia coli [Maurizi 1994]
- LexA N-terminal domain + H2O -> ?; Staphylococcus aureus [Cohn 2011]
- luciferase-ssrA + H2O -> ?; Escherichia coli [Hinnerwisch 2005]
- MurAA + H2O -> ? (MecA not required for degradation); Bacillus subtilis [Frees 2007]
- Mutated repressor of Mu prophage + H2O -> Hydrolyzed mutated repressor of Mu prophage (high susceptibility to the Clp-dependent degradation); Escherichia coli [Geuskens 1992]
- N-succinyl-Ile-Ile-Trp-7-amido-4-methylcoumarin + H2O -> N-succinyl-Ile-Ile-Trp + 7-amino-4-methylcoumarin (throughout the 5 min time course, ClpP readily degrades the dipeptide, whereas ClpP3/R does not. Prolonging the incubation time with ClpP3/R to 20 min does not result in any visible degradation. Addition of ClpC to the assays also fails to produce any degradation); Synechococcus elongatus [Andersson 2009]
- N-succinyl-L-isoleucine-L-isoleucine-L-tryptophan-7-amido-4-methylcoumarin + H2O -> ?; Plasmodium falciparum [Lin 2009]
- N-succinyl-Leu-Tyr 4-methylcoumarin 7-amide + H2O -> N-succinyl-Leu-Tyr + 7-amino-4-methylcoumarin; Escherichia coli, Escherichia coli RGC125 (lon-) [Woo 1989]
- N-succinyl-Leu-Tyr-7-amido-4-methylcoumarin + H2O -> ?; Staphylococcus aureus [Geiger 2011]
- N-succinyl-Leu-Tyr-7-amido-4-methylcoumarin + H2O -> ? (initial degradation rate is the same within error for wild-type ClpP, ClpAP, and ClpPDELTAN); Escherichia coli [Jennings 2008]
- N-succinyl-Leu-Tyr-7-amido-4-methylcoumarin + H2O -> N-succinyl-Leu-Tyr + 7-amino-4-methylcoumarin; Helicobacter pylori, Escherichia coli [Kim 2008, Kimber 2010]
- N-succinyl-Leu-Tyr-7-amido-4-methylcoumarin + H2O -> N-succinyl-Leu-Tyr + 7-amino-4-methylcoumarin (throughout the 5 min time course, ClpP readily degrades the dipeptide, whereas ClpP3/R does not. Prolonging the incubation time with ClpP3/R to 20 min does not result in any visible degradation. Addition of ClpC to the assays also fails to produce any degradation); Synechococcus elongatus [Andersson 2009]
- N-succinyl-LLVY-7-amido-4-methylcoumarin + H2O -> ?; Plasmodium falciparum [El Bakkouri 2010]
- N-succinyl-Val-Lys-Met-7-amido-4-methylcoumarin + H2O -> N-succinyl-Val-Lys-Met + 7-amino-4-methylcoumarin (throughout the 5 min time course, ClpP readily degrades the dipeptide, whereas ClpP3/R does not. Prolonging the incubation time with ClpP3/R to 20 min does not result in any visible degradation. Addition of ClpC to the assays also fails to produce any degradation); Synechococcus elongatus [Andersson 2009]
- ornithine decarboxylase CC030 + H2O -> ? (product: CC0360 is rapidly degraded by ClpP protease in vitro. CC0360 is exclusively degraded by the full-length ClpXP complex and not by a version of ClpX lacking the Nterminal domain); Caulobacter vibrioides [Bhat 2013]
- Oxidized insulin B-chain + H2O -> Hydrolyzed insulin B-chain (cleavage at multiple sites); Escherichia coli [Maurizi 1994]
- Phe-Ala-Pro-His-Met-Ala-Leu-Val-Pro-Val + H2O -> ? (synthetic polypeptide that corresponds to the 10 amino acids surrounding the in vivo processing site in ClpP subunit); Escherichia coli [Maurizi 1994]
- protein RepA + H2O -> ? (model substrate from bacteriophage P1); Escherichia coli [Ishikawa 2001]
- RNA Helicase + H2O -> ?; Arabidopsis thaliana [Sjoegren 2006]
- RpoS sigma factor + H2O -> ? (with the assistance of recognition factor RssB, ClpXP degrades the RpoS sigma factor); Dickeya dadantii [Li 2010]
- RsiW + H2O -> ? (ClXCP, AA at C-terminal as degradation tag); Bacillus subtilis [Frees 2007]
- Sda + H2O -> ? (ClpXP, VSS at C-terminal as degradation tag); Bacillus subtilis [Frees 2007]
- selectivity of degradation by ClpP in vivo is determined by interaction of ClpP with different regulatory ATPase subunits; products: (not stated); Escherichia coli [Gottesman 1993]
- SpollAB + H2O -> ? (ClpCP, LCN at C-terminal as degradation tag, MecA not required, production of ClpP is strongly increased in response to heat shock or other stress signals, ClpP removes heat damaged proteins); Bacillus subtilis [Frees 2007]
- Spx + H2O -> ? (ClpCP, MecA or YpbH required for degradation); Bacillus subtilis [Frees 2007]
- Spx + H2O -> ? (ClpXP, LAN at C-terminal as degradation tag, MecA not required); Bacillus subtilis [Frees 2007]
- SsrA tagged proteins + H2O -> ? (ClpXP, AA at C-terminal as degradation tag); Bacillus subtilis [Frees 2007]
- ssrA-dabsyl + H2O -> ? (initial rate of degradation of this intermediate-sized substrate is 3fold faster with ClpAP as compared to wild-type Clp and 5fold faster with ClpPDELTAN as compared to wild-type ClpP); Escherichia coli [Jennings 2008]
- SsrA-tagged LacZ + H2O -> ? (both proteolytic subunits ClpP1 and ClpP2 degrade SsrA-tagged LacZ); Mycobacterium tuberculosis, Mycobacterium tuberculosis H37Rv [Personne 2013]
- stalk synthesis transcription factor TacA + H2O -> ? (TacA degradation is controlled during the cell cycle dependent on the ClpXP regulator CpdR and stabilization of TacA increases degradation of another ClpXP substrate, CtrA, while restoring deficiencies associated with prolific CpdR activity); Caulobacter vibrioides [Bhat 2013]
- Suc-AAPF-4-methylcoumarin-7-amide + H2O -> ?; Plasmodium falciparum [El Bakkouri 2010]
- Suc-AFK-4-methylcoumarin-7-amide + H2O -> ?; Plasmodium falciparum [El Bakkouri 2010]
- Suc-IA-4-methylcoumarin-7-amide + H2O -> ?; Plasmodium falciparum [El Bakkouri 2010]
- Suc-IIW-4-methylcoumarin-7-amide + H2O -> ?; Plasmodium falciparum [El Bakkouri 2010]
- Suc-LY-4-methylcoumarin-7-amide + H2O -> ?; Plasmodium falciparum [El Bakkouri 2010]
- Succinyl-Ala-Ala-Phe 4-methylcoumarin 7-amide + H2O -> Succinyl-Ala-Ala + Phe 4-methylcoumarin 7-amide (ClpP subunit alone); Escherichia coli, Escherichia coli RGC125 (lon-) [Maurizi 1994, Woo 1989]
- succinyl-L-Leu-L-Lys-7-amido-4-methylcoumarin + H2O -> ? (recombinant mature ClpP is most active against succinyl-L-Leu-L-Lys-7-amido-4-methylcoumarin); Plasmodium falciparum [Lin 2009]
- succinyl-L-Leu-L-Tyr-7-amido-4-methylcoumarin + H2O -> succinyl-L-Leu-L-Tyr + 7-amino-4-methylcoumarin (recombinant ClpP does not cleave the known ClpP substrate succinyl-L-Leu-L-Tyr-7-amido-4-methylcoumarin); Plasmodium falciparum [Lin 2009]
- Succinyl-Leu-Leu-Val-Tyr 4-methylcoumarin 7-amide + H2O -> Succinyl-Leu + Leu + Val-Tyr 4-methylcoumarin 7-amide (ClpP subunit alone); Escherichia coli, Escherichia coli RGC125 (lon-) [Maurizi 1994, Woo 1989]
- Succinyl-Leu-Tyr 4-methylcoumarin 7-amide + H2O -> Succinyl-Leu-Tyr + 7-amino-4-methylcoumarin (ClpP subunit alone); Escherichia coli [Maurizi 1994]
- succinyl-LLVY-7-amido-4-methylcoumarin + H2O -> succinyl-LLVY + 7-amino-4-methylcoumarin; Plasmodium falciparum [El Bakkouri 2010]
- succinyl-LY-4-methylcoumarin-7-amide + H2O -> ?; Escherichia coli [Lee 2010]

Cofactors:
- MecA facilitates ClpC oligomerization into a complex containing both ClpC and MecA. Formation of this complex is a prerequisite for all ClpC mediated activities, including ATPase activity, substrate recognition and interaction with ClpP; Bacillus subtilis [Frees 2007]
- degradation of GFP-K17 is MecA dependent and prevented in the presence of ComS, MecA and ComS can be degraded by ClpCP. ComS competes with ComK for MecA binding and protects MecA from degradation by ClpP. The degradation of ComS requires the presence of MecA, which acts as an adapter for both ComS and ComK. MecA knockout strain fails to target ComK for degradation by ClpCP; Bacillus subtilis [Prepiak 2007]
- ATP; Plasmodium falciparum, Bacillus subtilis, Escherichia coli [Lin 2009, Alexopoulos 2012]
- ATP (ATP dependent, for full proteolytic activity ClpP must associate with one of two related ATPase subunits, ClpA or ClpX, other nucleoside triphosphates cannot substitute for ATP); Escherichia coli, Bacillus subtilis, Yersinia enterocolitica [Porankiewicz 1999]
- ATP (ATP has two functions in activating Clp protease: an allosteric role in promoting association between the subunits and a mechanistically undefined role in promoting continuous rounds of peptide bond cleavage. The functions may be separately fulfilled by the two ATP-binding sites identified by sequence analysis on each ClpA subunit); Escherichia coli [Maurizi 1991]
- ATP (ATP hydrolysis is required for protein breakdown but not for hydrolysis of small peptides); Escherichia coli [Woo 1989]
- ATP (cleavage of peptides of more than five amino acids residues by ClpP requires activation by ClpA and either ATP or a nonhydrolyzable analog of ATP such as ATPgammaS or 5'-adenylyl imidodiphosphate); Escherichia coli [Maurizi 1994]
- ATP (composed of the proteolytic subunit ClpP and the regulatory ATPase); Pisum sativum [Halperin 2001]
- ATP (only ATP and dATP support alpha-casein degradation); Escherichia coli [Maurizi 1994]
- ATP (proteolytic activity); Escherichia coli [Hwang 1988]
- dATP (only ATP and dATP support alpha-casein degradation); Escherichia coli [Maurizi 1994]
- dATP (proteolytic activity); Escherichia coli [Hwang 1988]

Metals and ions:
- Ca2+ (poor substitute for Mg2+); Escherichia coli [Maurizi 1994, Hwang 1988]
- Mg2+ (ClpA degrades large proteins down to short peptides of 7 to 10 amino acids, the process requires both Mg2+ and ATP hydrolysis); Escherichia coli [Porankiewicz 1999]
- Mg2+ (optimal concentration: 5.1 mM); Escherichia coli [Hwang 1988]
- Mg2+ (proteolytic activity of ClpAP is dependent on, concentrations higher than about 30 mM are inhibitory); Escherichia coli [Maurizi 1994]
- Mn2+ (can partially substitute for Mg2+); Escherichia coli [Hwang 1988]
- Zn2+ (poor substitute for Mg2+); Escherichia coli [Maurizi 1994]

Activators (+):
- ClpP3/R complex stimulates the steady-state ATPase activity of ClpC; Synechococcus elongatus [Andersson 2009]
- carbonyl cyanide m-chloro phenylhydrazone and 2,4-dinitrophenol induce the heat-shock-like response, cellular level of the heat shock regulator protein sigma-32 also increases; Escherichia coli [Jana 2009]
- frataxin deficiency causes significant upregulation of both mitochondrial Lon and ClpP proteases in the cardiac mouse model for Friedreich ataxia. ClpP protein level is progressively enhanced, with ca. 3fold, 3.5fold and 4.5fold increases at 5, 7 and 10 weeks of age in muscle creatine kinase mutants, respectively, despite no change in mRNA levels; Mus musculus [Guillon 2009]
- acyldepsipeptide (acyldepsipeptides in addition to opening the axial pore directly stimulate ClpP activity through cooperative binding); Staphylococcus aureus [Gersch 2015]
- acyldepsipeptide (allow the protease to degrade folded native proteins in the absence of its cognate chaperones); Escherichia coli [Yu 2007]
- acyldepsipeptides (ADEP series 2, 3, 4 as well as two other synthesized derivatives, IDR-10001 and IDR-10011, which incorporate N-methylalanine instead of the more rigid homoproline in the depsipeptide core structure. All five compound are active against Mycobacterium tuberculosis, ADEP2 is the most active); Mycobacterium tuberculosis [Ollinger 2012]
- ATP (stimulates proteolytic activity of ClpP in heart mitochondria of muscle creatine kinase mutants); Mus musculus [Guillon 2009]
- ClpX (ClpX binding stimulates ClpP cleavage of peptides larger than a few amino acids and enhances ClpP active-site modification. Stimulation requires ATP binding but not hydrolysis by ClpX); Escherichia coli [Lee 2010]

Inhibitors (-):
- ClpP of E. coli has a serine and a histidine that are necessary for activity and probably represent two elements of the active site triad found in most serine proteases; Escherichia coli [Maurizi 1990b]
- anti-infection activity and production of hyperimmune antibodies induced by mucosal immunization with ClpP and CbpA can be abrogated by the depletion of CD4+ T lymphocytes. Hyperimmune mouse sera against ClpP and CbpA can inhibit pneumococcus adhesion to cultured A549 epithelial cells and are efficiently opsonic for uptake and killing of pneumococcus by human polymorphonuclear leukocytes in a complement-dependent assay; Streptococcus pneumoniae TIGR4 [Cao 2009]
- not inhibitory: 4-(2-aminoethyl) benzenesulfonyl fluoride, phenylmethylsulfonyl fluoride as well as Z-L-CMK and N-p-tosylphenylalanyl chloromethyl ketone; Staphylococcus aureus [Gersch 2014]
- (4R)-3-(4-methoxyphenyl)-4-(pent-4-yn-1-yl)oxetan-2-one (inhibitor efficiently alters the oligomerization of the enzyme to smaller species, almost quantitative shift from the tetradecamer to the heptamer with modification of 35% of the active sites); Staphylococcus aureus [Gersch 2014]
- 1-(1,1-dioxido-1,2-thiazetidin-2-yl)hexan-1-one (alkyne-free beta-sultam analogue. Treatment leads to dehydroalanine formation of the active site serine. The reaction proceeds through sulfonylation and subsequent elimination, thereby obliterating the catalytic charge relay system); Staphylococcus aureus [Gersch 2014]
- 1-(4-benzoyl-1,1-dioxido-1,2-thiazetidin-2-yl)ethanone (alkyne-free beta-sultam analogue. Treatment leads to dehydroalanine formation of the active site serine. The reaction proceeds through sulfonylation and subsequent elimination, thereby obliterating the catalytic charge relay system); Staphylococcus aureus [Gersch 2014]
- 1-[4-(4-ethynylbenzoyl)-1,1-dioxido-1,2-thiazetidin-2-yl]ethanone (treatment results in almost instant covalent modification of all 14 active sites and complete inhibition of peptidase activity); Staphylococcus aureus [Gersch 2014]
- 1-[4-(4-ethynylbenzoyl)-1,1-dioxido-1,2-thiazetidin-2-yl]undec-10-en-1-one (inhibitor efficiently alters the oligomerization of the enzyme to smaller species, almost quantitative shift from the tetradecamer to the heptamer with modification of 63% of the active sites); Staphylococcus aureus [Gersch 2014]
- 1-[4-benzoyl-1,1-dioxido-1,2-thiazetidin-2-yl]undec-10-en-1-one (alkyne-free beta-sultam analogue. Treatment leads to dehydroalanine formation of the active site serine. The reaction proceeds through sulfonylation and subsequent elimination, thereby obliterating the catalytic charge relay system); Staphylococcus aureus [Gersch 2014]
- 3-(4-methoxyphenyl)-4-(pent-4-ynyl)oxetan-2-one (shows stronger inhibitory effect); Staphylococcus aureus [Boettcher 2008]
- 3-(non-8-ynyl)-4-(pent-4-ynyl)oxetan-2-one (exerts the weakest effect on peptidase activity); Staphylococcus aureus [Boettcher 2008]
- 3-butyl-4-(pent-4-ynyl)oxetan-2-one (shows stronger inhibitory effect); Staphylococcus aureus [Boettcher 2008]
- CAANDENYALAA; Escherichia coli [Farrell 2007]
- CAANDENYALAA-NH2; Escherichia coli [Farrell 2007]
- ClpS (adaptor protein ClpS is inhibitory to ClpC1. the unfolding rate of substrates shows a a nearly three-fold for conditions lacking ClpS relative to conditions with ClpS in excess); Mycobacterium tuberculosis [Marsee 2018]
- cyclomarin (cyclomarin binding to subunit ClpC1 N-terminal domain specifically blockes the N-terminal dynamics induced by arginine-phosphate binding. Cyclomarin-induced restriction of ClpC1 dynamics may modulate the chaperone enzymatic activity leading eventually to cell death); Mycobacterium tuberculosis [Weinhaeupl 2018]
- diisopropyl fluorophosphate (blocks similarly the hydrolysis of both protein and peptide substrates); Escherichia coli [Woo 1989]
- diisopropyl fluorophosphate (inactivates ClpP); Escherichia coli [Hwang 1988]
- diisopropyl fluorophosphate (inhibitor efficiently alters the oligomerization of the enzyme to smaller species, almost quantitative shift from the tetradecamer to the heptamer with modification of 57% of the active sites); Staphylococcus aureus [Gersch 2014]
- diisopropyl fluorophosphate (inhibits both oligopeptidase activity of ClpP and proteinase activity of ClpAP); Escherichia coli [Maurizi 1994]
- diisopropylfluorophosphate; Bacillus subtilis [Lee 2011]
- fluorosulfonylbenzoyladenosine; Escherichia coli [Maurizi 1994]
- High salt concentrations (chloride is much more inhibitory than acetate, divalent anions are also very inhibitory); Escherichia coli [Maurizi 1994]
- kappa-casein (strong, competitive); Escherichia coli [Maurizi 1994]
- Mg2+ (proteolytic activity of ClpAP is dependent on, but concentrations higher than about 30 mM are inhibitory); Escherichia coli [Maurizi 1994]
- NEM; Escherichia coli [Katayama-Fujimura 1987]
- NEM (inactivates ATPase, no inhibition of peptide hydrolysis); Escherichia coli [Woo 1989]
- Neohydrin; Escherichia coli [Katayama-Fujimura 1987]
- phosphoarginine; Bacillus subtilis [Trentini 2016]

References:
[Maurizi 1990a] Maurizi, M.R.; Clark, W.P.; Katayama, Y.; Rudikoff, S.; Pumphrey, J.; Bowers, B.; Gottesman, S. Sequence and structure of Clp P, the proteolytic component of the ATP-dependent Clp protease of Escherichia coli (1990), J. Biol. Chem., 265, 12536-12545.
[Maurizi 1994] Maurizi, M.R.; Thompson, M.W.; Singh, S.K.; Kim, S.H. Endopeptidase Clp: ATP-dependent Clp protease from Escherichia coli (1994), Methods Enzymol., 244, 314-331.
[Hwang 1988] Hwang, B.J.; Woo, K.M.; Goldberg, A.L.; Chung, C.H. Protease Ti, a new ATP-dependent protease in Escherichia coli, contains protein-activated ATPase and proteolytic functions in distinct subunits (1988), J. Biol. Chem., 263, 8727-8734.
[Katayama-Fujimura 1987] Katayama-Fujimura, Y.; Gottesman, S.; Maurizi, M.R. A multiple-component, ATP-dependent protease from Escherichia coli (1987), J. Biol. Chem., 262, 4477-4485.
[Katayama 1988] Katayama, Y.; Gottesman, S.; Pumphrey, J.; Rudikoff, S.; Clark, W.P.; Mauritzi, M.R. The two-component, ATP-dependent Clp protease of Escherichia coli. Purification, cloning, and mutational analysis of the ATP-binding component (1988), J. Biol. Chem., 263, 15226-15236.
[Woo 1989] Woo, K.M.; Chung, W.J.; Ha, D.B.; Goldberg, A.L.; Chung, C.H. Protease Ti from Escherichia coli requires ATP hydrolysis for protein breakdown but not for hydrolysis of small peptides (1989), J. Biol. Chem., 264, 2088-2091.
[Wojtkowiak 1993] Wojtkowiak, D.; Geogopoulos, C.; Zylicz, M. Isolation and characterization of ClpX, a new ATP-dependent specificity component of the Clp protease of Escherichia coli (1993), J. Biol. Chem., 268, 22609-22617.
[Gottesman 1993] Gottesman, S.; Clark, W.P.; de Crecy-Lagard, V.; Maurizi, M.R. ClpX, an alternative subunit for the ATP-dependent Clp protease of Escherichia coli. Sequence and in vivo activities (1993), J. Biol. Chem., 268, 22618-22626.
[Maurizi 1991] Maurizi, M.R. ATP-promoted interaction between Clp A and Clp P in activation of Clp protease from Escherichia coli (1991), Biochem. Soc. Trans., 19, 719-723.
[Maurizi 1990b] Maurizi, M.R.; Clark, W.P.; Kim, S.H.; Gottesman, S. Clp P represents a unique family of serine proteases (1990), J. Biol. Chem., 265, 12546-12552.
[Geuskens 1992] Geuskens, V.; Mhammedi-Alaoui, A.; Desmet, L.; Toussaint, A. Virulence in bacteriophage Mu: a case of trans-dominant proteolysis by the Escherichia coli Clp serine protease (1992), EMBO J., 11, 5121-5127.
[Shapito 1993] Shapito, J.A. A role for the Clp protease in activating Mu-mediated DNA rearrangements (1993), J. Bacteriol., 175, 2625-2631.
[Porankiewicz 1999] Porankiewicz, J.; Wang, J.; Clarke, A.K. New insights into the ATP-dependent Clp protease: Escherichia coli and beyond (1999), Mol. Microbiol., 32, 449-458.
[Halperin 2001] Halperin, T.; Ostersetzer, O.; Adam, Z. ATP-dependent association between subunits of Clp protease in pea chloroplasts (2001), Planta, 213, 614-619.
[Ishikawa 2001] Ishikawa, T.; Beuron, F.; Kessel, M.; Wickner, S.; Maurizi, M.R.; Steven, A.C. Translocation pathway of protein substrates in ClpAP protease (2001), Proc. Natl. Acad. Sci. USA, 98, 4328-4333.
[Barker-Astrom 2005] Barker-Astrom, K.; Schelin, J.; Gustafsson, P.; Clarke, A.K.; Campbell, D.A. Chlorosis during nitrogen starvation is altered by carbon dioxide and temperature status and is mediated by the ClpP1 protease in Synechococcus elongatus (2005), Arch. Microbiol., 183, 66-69.
[Hinnerwisch 2005] Hinnerwisch, J.; Reid, B.G.; Fenton, W.A.; Horwich, A.L. Roles of the N-domains of the ClpA unfoldase in binding substrate proteins and in stable complex formation with the ClpP protease (2005), J. Biol. Chem., 280, 40838-40844.
[Nakagawara 2007] Nakagawara, E.; Sakuraba, Y.; Yamasato, A.; Tanaka, R.; Tanaka, A. Clp protease controls chlorophyll b synthesis by regulating the level of chlorophyllide a oxygenase (2007), Plant J., 49, 800-809.
[Yu 2007] Yu, A.Y.; Houry, W.A. ClpP: a distinctive family of cylindrical energy-dependent serine proteases (2007), FEBS Lett., 581, 3749-3757.
[Farrell 2007] Farrell, C.M.; Baker, T.A.; Sauer, R.T. Altered specificity of a AAA+ protease (2007), Mol. Cell, 25, 161-166.
[Prepiak 2007] Prepiak, P.; Dubnau, D. A peptide signal for adapter protein-mediated degradation by the AAA+ protease ClpCP (2007), Mol. Cell, 26, 639-647.
[Frees 2007] Frees, D.; Savijoki, K.; Varmanen, P.; Ingmer, H. Clp ATPases and ClpP proteolytic complexes regulate vital biological processes in low GC, Gram-positive bacteria (2007), Mol. Microbiol., 63, 1285-1295.
[Sjoegren 2006] Sjoegren, L.L.; Stanne, T.M.; Zheng, B.; Sutinen, S.; Clarke, A.K. Structural and functional insights into the chloroplast ATP-dependent Clp protease in Arabidopsis (2006), Plant Cell, 18, 2635-2649.
[Jennings 2008] Jennings, L.D.; Bohon, J.; Chance, M.R.; Licht, S. The ClpP N-terminus coordinates substrate access with protease active site reactivity (2008), Biochemistry, 47, 11031-11040.
[Jana 2009] Jana, B.; Panja, S.; Saha, S.; Basu, T. Mechanism of protonophores-mediated induction of heat-shock response in Escherichia coli (2009), BMC Microbiol., 9, 20.
[Guillon 2009] Guillon, B.; Bulteau, A.L.; Wattenhofer-Donze, M.; Schmucker, S.; Friguet, B.; Puccio, H.; Drapier, J.C.; Bouton, C. Frataxin deficiency causes upregulation of mitochondrial Lon and ClpP proteases and severe loss of mitochondrial Fe-S proteins (2009), FEBS J., 276, 1036-1047.
[Boettcher 2008] Boettcher, T.; Sieber, S.A. Beta-lactones as specific inhibitors of ClpP attenuate the production of extracellular virulence factors of Staphylococcus aureus (2008), J. Am. Chem. Soc., 130, 14400-14401.
[de Bruijn 2009] de Bruijn, I.; Raaijmakers, J.M. Regulation of cyclic lipopeptide biosynthesis in Pseudomonas fluorescens by the ClpP protease (2009), J. Bacteriol., 191, 1910-1923.
[Andersson 2009] Andersson, F.I.; Tryggvesson, A.; Sharon, M.; Diemand, A.V.; Classen, M.; Best, C.; Schmidt, R.; Schelin, J.; Stanne, T.M.; Bukau, B.; Robinson, C.V.; Witt, S.; Mogk, A.; Clarke, A.K. Structure and function of a novel type of ATP-dependent CLP protease (2009), J. Biol. Chem., 284, 13519-13532.
[Kim 2008] Kim, D.Y.; Kim, K.K. The structural basis for the activation and peptide recognition of bacterial ClpP (2008), J. Mol. Biol., 379, 760-771.
[Cao 2008] Cao, J.; Chen, T.; Li, D.; Wong, C.K.; Chen, D.; Xu, W.; Zhang, X.; Lam, C.W.; Yin, Y. Mucosal immunization with purified ClpP could elicit protective efficacy against pneumococcal pneumonia and sepsis in mice (2008), Microbes Infect., 10, 1536-1542.
[Hahn 2009] Hahn, J.; Kramer, N.; Briley, K.; Dubnau, D. McsA and B mediate the delocalization of competence proteins from the cell poles of Bacillus subtilis (2009), Mol. Microbiol., 72, 202-215.
[Cao 2009] Cao, J.; Gong, Y.; Li, D.; Yin, N.; Chen, T.; Xu, W.; Zhang, X.; Yin, Y. CD4(+) T lymphocytes mediated protection against invasive pneumococcal infection induced by mucosal immunization with ClpP and CbpA (2009), Vaccine, 27, 2838-2844.
[Lin 2009] Lin, W.; Chan, M.; Sim, T.S. Atypical caseinolytic protease homolog from Plasmodium falciparum possesses unusual substrate preference and a functional nuclear localization signal (2009), Parasitol. Res., 105, 1715-1722.
[Geiger 2011] Geiger, S.; Boettcher, T.; Sieber, S.; Cramer, P. A conformational switch underlies ClpP protease function (2011), Angew. Chem. Int. Ed. Engl., 50, 5749-5752.
[Ollinger 2012] Ollinger, J.; OMalley, T.; Kesicki, E.A.; Odingo, J.; Parish, T. Validation of the essential ClpP protease in Mycobacterium tuberculosis as a novel drug target (2012), J. Bacteriol., 194, 663-668.
[Lee 2010] Lee, M.E.; Baker, T.A.; Sauer, R.T. Control of substrate gating and translocation into ClpP by channel residues and ClpX binding (2010), J. Mol. Biol., 399, 707-718.
[El Bakkouri 2010] El Bakkouri, M.; Pow, A.; Mulichak, A.; Cheung, K.L.; Artz, J.D.; Amani, M.; Fell, S.; de Koning-Ward, T.F.; Goodman, C.D.; McFadden, G.I.; Ortega, J.; Hui, R.; Houry, W.A. The Clp chaperones and proteases of the human malaria parasite Plasmodium falciparum (2010), J. Mol. Biol., 404, 456-477.
[Nager 2011] Nager, A.R.; Baker, T.A.; Sauer, R.T. Stepwise unfolding of a beta-barrel protein by the AAA+ ClpXP protease (2011), J. Mol. Biol., 413, 4-16.
[Cohn 2011] Cohn, M.T.; Kjelgaard, P.; Frees, D.; Penades, J.R.; Ingmer, H. Clp-dependent proteolysis of the LexA N-terminal domain in Staphylococcus aureus (2011), Microbiology, 157, 677-684.
[Lee 2011] Lee, B.; Kim, M.; Song, H. Structural insights into the conformational diversity of ClpP from Bacillus subtilis (2011), Mol. Cells, 32, 589-595.
[Li 2010] Li, Y.; Yamazaki, A.; Zou, L.; Biddle, E.; Zeng, Q.; Wang, Y.; Lin, H.; Wang, Q.; Yang, C.H. ClpXP protease regulates the type III secretion system of Dickeya dadantii 3937 and is essential for the bacterial virulence (2010), Mol. Plant Microbe Interact., 23, 871-878.
[Kimber 2010] Kimber, M.S.; Yu, A.Y.; Borg, M.; Leung, E.; Chan, H.S.; Houry, W.A. Structural and theoretical studies indicate that the cylindrical protease ClpP samples extended and compact conformations (2010), Structure, 18, 798-808.
[Sen 2013] Sen, M.; Maillard, R.; Nyquist, K.; Rodriguez-Aliaga, P.; Presse, S.; Martin, A.; Bustamante, C. The ClpXP protease unfolds substrates using a constant rate of pulling but different gears (2013), Cell, 155, X636-X646.
[Cordova 2014] Cordova, J.C.; Olivares, A.O.; Shin, Y.; Stinson, B.M.; Calmat, S.; Schmitz, K.R.; Aubin-Tam, M.E.; Baker, T.A.; Lang, M.J.; Sauer, R.T. Stochastic but highly coordinated protein unfolding and translocation by the ClpXP proteolytic machine (2014), Cell, 158, 647-658.
[Gersch 2014] Gersch, M.; Kolb, R.; Alte, F.; Groll, M.; Sieber, S.A. Disruption of oligomerization and dehydroalanine formation as mechanisms for ClpP protease inhibition (2014), J. Am. Chem. Soc., 136, 1360-1366.
[Bhat 2013] Bhat, N.H.; Vass, R.H.; Stoddard, P.R.; Shin, D.K.; Chien, P. Identification of ClpP substrates in Caulobacter crescentus reveals a role for regulated proteolysis in bacterial development (2013), Mol. Microbiol., 88, 1083-1092.
[Gersch 2015] Gersch, M.; Famulla, K.; Dahmen, M.; Goebl, C.; Malik, I.; Richter, K.; Korotkov, V.S.; Sass, P.; Ruebsamen-Schaeff, H.; Madl, T.; Broetz-Oesterhelt, H.; Sieber, S.A. AAA+ chaperones and acyldepsipeptides activate the ClpP protease via conformational control (2015), Nat. Commun., 6, 6320.
[Personne 2013] Personne, Y.; Brown, A.; Schuessler, D.; Parish, T. Mycobacterium tuberculosis ClpP proteases are co-transcribed but exhibit different substrate specificities (2013), PLoS ONE, 8, e60228.
[Alexopoulos 2012] Alexopoulos, J.A.; Guarne, A.; Ortega, J. ClpP: a structurally dynamic protease regulated by AAA+ proteins (2012), J. Struct. Biol., 179, 202-210.
[Marsee 2018] Marsee, J.D.; Ridings, A.; Yu, T.; Miller, J.M. Mycobacterium tuberculosis ClpC1 N-terminal domain is dispensable for adaptor protein-dependent allosteric regulation (2018), Int. J. Mol. Sci., 19, 3651 .
[Weinhaeupl 2018] Weinhaeupl, K.; Brennich, M.; Kazmaier, U.; Lelievre, J.; Ballell, L.; Goldberg, A.; Schanda, P.; Fraga, H. The antibiotic cyclomarin blocks arginine-phosphate-induced millisecond dynamics in the N-terminal domain of ClpC1 from Mycobacterium tuberculosis (2018), J. Biol. Chem., 293, 8379-8393 .
[Trentini 2016] Trentini, D.B.; Suskiewicz, M.J.; Heuck, A.; Kurzbauer, R.; Deszcz, L.; Mechtler, K.; Clausen, T. Arginine phosphorylation marks proteins for degradation by a Clp protease (2016), Nature, 539, 48-53 .
[Tapken 2015] Tapken, W.; Kim, J.; Nishimura, K.; van Wijk, K.; Pilon, M. The Clp protease system is required for copper ion-dependent turnover of the PAA2/HMA8 copper transporter in chloroplasts (2015), New Phytol., 205, 511-517 .
[Shi 2018] Shi, X.; Wu, T.; M Cole, C.; K Devaraj, N.; Joseph, S. Optimization of ClpXP activity and protein synthesis in an E. coli extract-based cell-free expression system (2018), Sci. Rep., 8, 3488 .